glycine biosynthesis IV

Organism: Mus musculus
Source: MouseCyc (gene list; steps from MetaCyc)

Reactions in order:
1. L-threonine <=> glycine + acetaldehyde (EC 4.1.2.48, 4.1.2.5; THREONINE-ALDOLASE-RXN)

Genes (1): Tha1

Identifier: GLYSYN-THR-PWY
Pathway class: Glycine Biosynthesis
Expected taxonomic range: Bacteria; Fungi
References: PMID 17172352, 9398220, 9228760, 9346293, 9151955, 9464392, 9692922, 9163906, 5353532, 5438301

Summary (from the reference record of this pathway):
General Background

Saccharomyces cerevisiae can biosynthesize glycine via three different pathways. When the cells are grown with glucose as the carbon source, two alternative pathways operate. In one pathway L-threonine aldolase, encoded by GLY1, produces glycine from L-threonine (which is produced from the glycolytic intermediate oxaloacetate) (see glycine biosynthesis IV). In the other pathway glycine is formed from L-serine (a product of 3-phospho-D-glycerate, another glycolytic intermediate) via two serine hydroxymethyltransferases - a cytosolic enzyme (SHMT2) and a mitochondrial enzyme (SHMT1) (see glycine biosynthesis I). The two isoforms are reported to work in opposite directions, depending on the culture conditions [PMID 9398220].

When the cells are grown with a non-fermentable carbon source, such as ethanol and acetate, glycine is produced from glyoxylate, a product of the glyoxylate cycle, by the enzyme alanine--glyoxylate aminotransferase 1 (see glycine biosynthesis III).

About This Pathway

It has been recognized since 1969 that many organisms possess an L-threonine aldolase that catalyzes the interconversion of L-threonine and glycine [PMID 5353532]. The enzyme is widespread in nature and has been shown to exist in both eukaryotes and prokaryotes [PMID 5438301, 9151955, 9228760, 9346293, 9464392, 9692922, 17172352]. In yeast the enzyme is important for the synthesis of cellular glycine [PMID 9163906]. In bacteria, despite the enzyme's wide distribution, its physiological significance is not certain.
